5'-S-methyl-5'-thioadenosine (Saccharomyces cerevisiae): relations recorded in KEGG
These relations were computed from reaction records, so a cited paper may support only one of the underlying steps.

5'-S-methyl-5'-thioadenosine is produced from cadaverine.